Caption: Median diagnostic intervals in days and interquartile range (IQR) by pathway among 7241 patients diagnosed with colorectal cancer between 1 January 2016 and 1 March 2020. PCP = Primary care physicians.
Paper: Delayed Colorectal Cancer Diagnosis during the COVID-19 Pandemic in Alberta: A Framework for Analyzing Barriers to Diagnosis and Generating Evidence to Support Health System Changes Aimed at Reducing Time to Diagnosis. Emily Walker, et al. Int J Environ Res Public Health. 2021 Sep;18(17):9098. PMC8430515, F3
Pathway figure: Delayed Colorectal Cancer Diagnosis during the COVID-19 Pandemic in Alberta: A Framework for Analyzing Barriers to Diagnosis and Generating Evidence to Support Health System Changes Aimed at Reducing Time to Diagnosis
